MNXR118129: reaction in the MetaNetX namespace

Reaction: a reduced flavin (MNXM728238) + O2 (MNXM735438) + ursolic alehyde (MNXM97620) = an oxidized flavin (MNXM729100) + ursolic acid (MNXM88617) + H2O (WATER)
Not balanced or not checked.
Compounds:
- a reduced flavin (MNXM728238; chebi:62787), C12H11N4O2*, charge 0, SMILES [*]N1C2=CC(C)=C(C)C=C2NC2=C1NC(=O)NC2=O
- O2 (MNXM735438; chebi:15379), O2, charge 0, SMILES O=O
- ursolic alehyde (MNXM97620; chebi:234083), C30H48O2, charge 0, SMILES C[C@H]1[C@H](C)CC[C@]2(C=O)CC[C@]3(C)C(=CC[C@@H]4[C@@]5(C)CC[C@H](O)C(C)(C)[C@@H]5CC[C@]43C)[C@H]12
- an oxidized flavin (MNXM729100; chebi:60531), C12H8N4O2*, charge -1, SMILES [*]N1C2=CC(C)=C(C)C=C2N=C2C(=O)[N-]C(=O)N=C21
- ursolic acid (MNXM88617; chebi:9908), C30H48O3, charge 0, SMILES C[C@H]1[C@H](C)CC[C@]2(C(=O)O)CC[C@]3(C)C(=CC[C@@H]4[C@@]5(C)CC[C@H](O)C(C)(C)[C@@H]5CC[C@]43C)[C@H]12
- H2O (WATER; mnx:WATER), H2O, charge 0, SMILES [H]O[H]

The same reaction in each source database:
- MetaCyc RXN-13502: ursolic aldehyde + a reduced [NADPH-hemoprotein reductase] + dioxygen => ursolate + an oxidized [NADPH-hemoprotein reductase] + H2O + H+
